Chorismate biosynthesis in Burkholderia vietnamiensis (strain G4 / LMG 22486) (Burkholderia cepacia (strain R1808))

Class: Metabolic intermediate biosynthesis

Sub-pathway: chorismate from D-erythrose 4-phosphate and phosphoenolpyruvate
Step 2 of 7: 3-dehydroquinate synthase, gene aroB (Bcep1808_0375), UniProt A4JAT5, EC 4.2.3.4
  7-phospho-2-dehydro-3-deoxy-D-arabino-heptonate = 3-dehydroquinate + phosphate [RHEA:21968]
  Cofactors: Co(2+), Zn(2+), NAD(+)
  Location: Cytoplasm
  Function: Catalyzes the conversion of 3-deoxy-D-arabino-heptulosonate 7-phosphate (DAHP) to dehydroquinate (DHQ).
  Evidence for the pathway: by sequence model
Step 6 of 7: 3-phosphoshikimate 1-carboxyvinyltransferase, gene aroA (Bcep1808_0966), UniProt A4JCH4, EC 2.5.1.19
  3-phosphoshikimate + phosphoenolpyruvate => 5-O-(1-carboxyvinyl)-3-phosphoshikimate + phosphate [RHEA:21256]
  Location: Cytoplasm
  Function: Catalyzes the transfer of the enolpyruvyl moiety of phosphoenolpyruvate (PEP) to the 5-hydroxyl of shikimate-3-phosphate (S3P) to produce enolpyruvyl shikimate-3-phosphate and inorganic phosphate.
  Evidence for the pathway: by sequence model
Step 7 of 7: Chorismate synthase, gene aroC (Bcep1808_1421), UniProt A4JDS6, EC 4.2.3.5
  5-O-(1-carboxyvinyl)-3-phosphoshikimate = chorismate + phosphate [RHEA:21020]
  Cofactors: FMNH2
  Evidence for the pathway: by sequence model
